Kinetic measurements of one enzymatic reaction
Pseudomonas fluorescens: 4-hydroxyacetophenone monooxygenase (EC 1.14.13.84).
  forward direction; rate law Michaelis-Menten; recombinant; pH 7.5, 30 °C; kcat/Km(4'-Hydroxyacetophenone) 1.4e+06 M^-1 s^-1, kcat 12.6 ± 0.8 s^-1, concentration(NADPH) 0.00025 M, Km(4'-Hydroxyacetophenone) 9.2e-06 ± 5e-07 M, concentration(4'-Hydroxyacetophenone) 0 to 0.0001 M
  forward direction; rate law Michaelis-Menten; recombinant; pH 8, 30 °C; concentration(NADPH) 0.00025 M, kcat 12.8 s^-1, concentration(4'-Hydroxyacetophenone) 0 to 0.00012 M, Km(4'-Hydroxyacetophenone) 1.2e-05 M
  forward direction; pH 8, 30 °C; kcat/Km(NADPH) 1.45e+05 M^-1 s^-1, Km(NADPH) 6.4e-05 ± 1.4e-05 M, concentration(NADPH) 3e-05 to 0.0003 M, kcat 9.3 ± 0.7 s^-1, concentration(unknown compound) 5e-08 to 1e-07 M, concentration(4'-Hydroxyacetophenone) 0.0002 M
Pseudomonas fluorescens: 4-hydroxyacetophenone monooxygenase (EC 1.14.13.84), hapE (Q93TJ5). Source: 4-Hydroxyacetophenone monooxygenase from Pseudomonas fluorescens ACB. A novel flavoprotein catalyzing Baeyer-Villiger oxidation of aromatic compounds (PMID 11322873).
  forward direction; cofactor FAD; pH 8, 30 °C; concentration(NADPH) 0.00025 M, concentration(4'-Hydroxyacetophenone) 2e-06 to 0.005 M, kcat 10.1 ± 1.1 s^-1, kcat/Km(4'-Hydroxyacetophenone) 2.59e+05 M^-1 s^-1, Km(4'-Hydroxyacetophenone) 3.9e-05 ± 9e-06 M, concentration(unknown compound) 5e-08 to 1e-07 M
Pseudomonas fluorescens: 4-hydroxyacetophenone monooxygenase (EC 1.14.13.84), hapE (Q93TJ5). Source: Substrate specificity and enantioselectivity of 4-hydroxyacetophenone monooxygenase (PMID 12514023).
  forward direction; cofactor FAD; rate law Michaelis-Menten; recombinant; pH 7, 30 °C; Km(4'-Hydroxyacetophenone) 5.1e-06 M, concentration(NADPH) 0.00025 M, kcat 10.4 s^-1, concentration(4'-Hydroxyacetophenone) 0 to 5.1e-05 M
  forward direction; cofactor FAD; rate law Michaelis-Menten; recombinant; pH 9, 30 °C; Km(4'-Hydroxyacetophenone) 7e-05 M, concentration(NADPH) 0.00025 M, concentration(4'-Hydroxyacetophenone) 0 to 0.0007 M, kcat 14.5 s^-1
Pseudomonas fluorescens: 4-hydroxyacetophenone monooxygenase (EC 1.14.13.84), hapE (Q93TJ5). Source: Identifying determinants of NADPH specificity in Baeyer-Villiger monooxygenases (PMID 15153101).
  forward direction; recombinant; pH 7.5, 25 °C; Km(NADPH) 1.2e-05 ± 6e-07 M, concentration(4-Hydroxyphenylacetate) 0.0001 M, kcat/Km(NADPH) 8.4e+05 M^-1 s^-1, kcat 10.1 ± 0.1 s^-1
  forward direction
  forward direction; inhibited by 3-Aminopyridine adenine dinucleotide phosphate
Pseudomonas fluorescens: 4-hydroxyacetophenone monooxygenase (EC 1.14.13.84), hapE (Q93TJ5). Source: Coenzyme binding during catalysis is beneficial for the stability of 4-hydroxyacetophenone monooxygenase (PMID 16049018).
  forward direction; cofactor FAD; rate law Competitive product inhibition; recombinant; pH 6.8, 36 °C; concentration(unknown compound) 1e-05 M, concentration(FAD) 0.0002 M, Ki(NADP+) 0.00039 M

Reaction: H+ + NADPH + O2 + 4'-Hydroxyacetophenone <-> H2O + NADP+ + 4-Hydroxyphenylacetate (SABIO-RK)